# mycofactocin biosynthesis protein MftB
KEGG ortholog K24695
Symbol: mftB

Functional classification
KEGG Orthology (KO) > Not Included in Pathway or Brite > Unclassified: metabolism > Cofactor metabolism

Genes in model organisms
Mycobacterium tuberculosis H37Rv: Rv0692

References
Bruender NA and Bandarian V. The Radical S-Adenosyl-l-methionine Enzyme MftC Catalyzes an Oxidative Decarboxylation of the C-Terminus of the MftA Peptide. Biochemistry 55:2813-6 (2016) PMID:27158836
Khaliullin B et al. Mechanistic elucidation of the mycofactocin-biosynthetic radical S-adenosylmethionine protein, MftC. J Biol Chem 292:13022-13033 (2017) PMID:28634235
